Netrin
Type: protein family
Organism: Homo sapiens
Identifier: SIGNOR-PF97
Members: NTN3, NTN1, NTN4

Targets:
1. Netrin (protein family) up-regulates the activity of DSCAM by binding. PMID 18585357
2. Netrin (protein family) up-regulates the activity of NEO1 by binding. PMID 21558366
3. Netrin (protein family) up-regulates the activity of UNC5 (protein family) by binding. PMID 25881791